SCUBE2 (Homo sapiens): relations recorded in Comparative Toxicogenomics Database
This database curates links between chemicals and genes. Its gene-to-gene pairs are inferred by rule, often only because both genes are linked to the same chemical, so the cited papers may not show a direct effect.

SCUBE2 has its expression controlled by INS [PMID 28628672]; NOG [PMID 27188386].
SCUBE2 is affected by 17alpha-ethynylestradiol [PMID 18936297, 34015484]; 17beta-estradiol [PMID 21185374]; 3-isobutyl-1-methyl-7H-xanthine [PMID 28628672]; 4,4'-sulfonyldiphenol [PMID 28628672]; Arsenic [PMID 25304211]; Arsenic Trioxide [PMID 26705709]; CGP 52608 [PMID 28238834]; Tetrachlorobisphenol A [PMID 31326446]; aristolochic acid A [PMID 33212167]; benzo[a]pyrene [PMID 22316170, 27901495]; bisphenol A [PMID 29275510, 31715268]; calcitriol [PMID 21592394]; carbamazepine [PMID 25979313]; copper(II) sulfate [PMID 19549813]; dexamethasone [PMID 28628672]; dorsomorphin [PMID 27188386]; entinostat [PMID 26272509, 27188386]; indometacin [PMID 28628672]; mercury dibromide [PMID 26272509, 27188386]; methylmercury chloride [PMID 28001369]; nickel atom [PMID 24768652, 25583101]; p-chloromercuribenzoic acid [PMID 26272509, 27188386]; panobinostat [PMID 26272509, 27188386]; phenylmercury acetate [PMID 26272509, 27188386]; silicon dioxide [PMID 25895662].
SCUBE2 is affected by testosterone [PMID 21592394]; trichostatin A [PMID 24935251, 26272509, 27188386]; valproic acid [PMID 23179753, 24383497, 24935251, 25979313, 26272509, 27188386 and 1 more].
SCUBE2 is in a complex with RORA.